A KEGG ortholog group

[Functional classification]
KEGG Orthology (KO) > Brite Hierarchies > Protein families: genetic information processing > Chaperones and folding catalysts
Chaperones and folding catalysts > Other chaperones and cochaperones > Others

The ortholog described above: tetratricopeptide repeat protein 4
KEGG ortholog K24927
Symbol: TTC4, CNS1

[Genes in model organisms]
Homo sapiens (human): TTC4
Mus musculus (house mouse): Ttc4
Drosophila melanogaster (fruit fly): Dpit47
Caenorhabditis elegans (nematode): ttc-4
Saccharomyces cerevisiae (budding yeast): CNS1
Arabidopsis thaliana (thale cress): TPR2
Rattus norvegicus (rat): Ttc4
Danio rerio (zebrafish): ttc4
Schizosaccharomyces pombe (fission yeast): cns1
Oryza sativa japonica (Japanese rice): 4334120

[Cross-references]
COG: COG0457

[References]
Su G et al. TTC4, a novel human gene containing the tetratricopeptide repeat and mapping to the region of chromosome 1p31 that is frequently deleted in sporadic breast cancer. Genomics 55:157-63 (1999) PMID:9933562
